Reaction: S-adenosyl-L-homocysteine + dTDP-3-O-methyl-beta-L-rhamnose = dTDP-beta-L-rhamnose + S-adenosyl-L-methionine + H(+)
Mass and charge balanced.

The same reaction in each source database:
- KEGG: S-Adenosyl-L-methionine + dTDP-L-rhamnose <=> S-Adenosyl-L-homocysteine + dTDP-3-O-methyl-beta-L-rhamnose

Names: S-adenosyl-L-methionine:dTDP-L-rhamnose 3'-O-methyltransferase
EC numbers: 2.1.1.-
Source identifiers: KEGG R11469
MetaNetX MNXR114764
